MNXR134029: membrane alanyl aminopeptidase

Reaction: L-lysine (MNXM1364268) + Phe-Glu (MNXM1367148) = Lys-Phe-Glu (MNXM168264) + H(+) (MNXM1) + H2O (WATER)
Mass and charge balanced.
Compounds:
- L-lysine (MNXM1364268; chebi:32551), C6H15N2O2, charge 1, SMILES [NH3+]CCCC[C@H]([NH3+])C(=O)[O-]
- Phe-Glu (MNXM1367148; chebi:74712), C14H18N2O5, charge 0, SMILES N[C@@H](CC1=CC=CC=C1)C(=O)N[C@@H](CCC(=O)O)C(=O)O
- Lys-Phe-Glu (MNXM168264; sabiorkM:24598), C20H30N4O6, charge 0, SMILES NCCCCC(N)C(O)=NC(CC1=CC=CC=C1)C(O)=NC(CCC(=O)O)C(=O)O
- H(+) (MNXM1; mnx:PROTON), H, charge 1, SMILES [H+]
- H2O (WATER; mnx:WATER), H2O, charge 0, SMILES [H]O[H]
EC numbers: 3.4.11.2 (membrane alanyl aminopeptidase)

The same reaction in each source database:
- SABIO-RK 9819: H2O + Lys-Phe-Glu = Lysine + Phe-Glu
